Organism: Mus musculus

Receptors in cell-cell communication lists:
Cd22 (B-cell receptor CD22): listed by CellTalkDB; PMID 7618087
Cd300lf (CMRF35-like molecule 1): listed by LIANA mouse consensus
Clec12a (C-type lectin domain family 12 member A): listed by LIANA mouse consensus
Egfr (Epidermal growth factor receptor): listed by LIANA mouse consensus
Ros1 (Proto-oncogene tyrosine-protein kinase ROS): listed by CellTalkDB; PMID 11266449, 15456853

Ligand: Ptpn6
Protein name: Tyrosine-protein phosphatase non-receptor type 6